Category: Polyploidy
Organism: Homo sapiens
Source: DisGeNet, disease

Members (4):
- CHEK1, FZR1, H2AX, TP53